glutamate synthase (ferredoxin) (EC 1.4.7.1): catalytic mechanism

Binds a [3Fe-4S] cluster as well as FAD and FMN. The protein is composed of two domains, one hydrolysing L-glutamine to ammonia and L-glutamate (cf. EC 3.5.1.2, glutaminase), the other combines the produced ammonia with 2-oxoglutarate to produce a second molecule of L-glutamate. The ammonia is channelled through a tunnel in the active protein. This tunnel provides a micro-environment that prevents the protonation of the ammonia, crucial as the enzyme will not function with ammonium as the nitrogen source. The hydrolysis reaction only occurs when ferredoxin and 2-oxoglutarate are bound to the protein.
Reference protein: Ferredoxin-dependent glutamate synthase 2, gltS (P55038) of Synechocystis sp. (strain ATCC 27184 / PCC 6803 / Kazusa)
Reaction: L-glutamine zwitterion (CHEBI:58359) + 2-oxoglutarate(2-) (CHEBI:16810) + 2 di-mu-sulfido-diiron(1+) (CHEBI:33738) + 2 hydron (CHEBI:15378) => 2 L-glutamate(1-) (CHEBI:29985) + 2 di-mu-sulfido-diiron(2+) (CHEBI:33737)

Catalytic residues:
- Asn263 (Asn227 in PDB 1ofd chain A, CATH 3.60.20.10): electrostatic stabiliser, hydrogen bond donor
- Arg67 (Arg31 in PDB 1ofd chain A, CATH 3.60.20.10), main-C: activator, electrostatic stabiliser, hydrogen bond acceptor
- Cys37 (Cys1 in PDB 1ofd chain A, CATH 3.60.20.10), N-term: covalently attached, hydrogen bond acceptor, hydrogen bond donor, proton acceptor, proton donor
- Gly264 (Gly228 in PDB 1ofd chain A, CATH 3.60.20.10), main-N: electrostatic stabiliser, hydrogen bond donor
- Glu939 (Glu903 in PDB 1ofd chain A, CATH 3.20.20.70): electrostatic stabiliser, hydrogen bond acceptor
- Gln1005 (Gln969 in PDB 1ofd chain A, CATH 3.20.20.70): electrostatic stabiliser, hydrogen bond acceptor
- Lys1008 (Lys972 in PDB 1ofd chain A, CATH 3.20.20.70): activator, hydrogen bond acceptor, hydrogen bond donor, proton acceptor, proton donor
- Gln1014 (Gln978 in PDB 1ofd chain A, CATH 3.20.20.70), main-N: activator, hydrogen bond donor
- Phe243 (Phe207 in PDB 1ofd chain A, CATH 3.60.20.10), main-N: electrostatic stabiliser, hydrogen bond donor
- Cys37 (Cys1 in PDB 1ofd chain A, CATH 3.60.20.10): covalently attached, nucleofuge, nucleophile, proton acceptor, proton donor

Mechanism proposal 1 (rating 3 of 3): The overall transformation occurs in two halves: The hydrolysis of glutamine to glutamate and ammonia. This reaction occurs in the N-terminal amidotransferase domain (CATH code 3.60.20.10, residues 1-422) and proceeds via the classical cysteine covalent intermediate. The second half reaction occur in the FMN-binding domain (CATH code 3.20.20.70, residues 787-1223). In this reaction the ammonia initiates a nucleophilic attack on the C2 carbonyl carbon of the 2-oxoglutarate substrate. The FMN cofactor then donates a hydride ion to the intermediate and Ferredoxin regenerates the FMN cofactor.
Step 1. The N-terminus of Cys1 deprotonates deprotonates water, which deprotonates the thiol group of Cys1, initiating a nucleophilic attack on the amide carbon in an addition reaction.
Step 2. The oxyanion initiates an elimination that cleaves ammonia from the bound L-glutamine substrate. Ammonia deprotonates water, which deprotonates the N-terminus of Cys1.
Step 3. The N-terminus of Cys1 deprotonates water, which deprotonates another water that initiates a nucleophilic attack on the carbonyl carbon of the covalently bound intermediate in an addition reaction.
Step 4. The oxyanion initiates an elimination that cleaves the C-S bond, the thiolate of Cys1 deprotonates water, which deprotonates the N-terminus of Cys1
Step 5. Ammonia initiates a nucleophilic attack on the C2 carbonyl carbon of the 2-oxoglutarate substrate in an addition reaction. The oxyanion formed deprotonates the bound ammonium.
Step 6. The amine initiates an elimination of the bound hydroxide as water, which deprotonates Lys972.
Step 7. FMN eliminates a hydride ion, which adds to the C2 imine carbon in an addition reaction.
Step 8. Lys972 deprotonates water in an inferred step.
Step 9. Ferredoxin donates a single electron, which is transferred to FMN through an iron-sulfur cluster. FMN deprotonates water.
Step 10. A second ferredoxin donates a single electron, which is transferred to FMN through an iron-sulfur cluster, which regenerates the reduced form of FMN.
Chemical components: unimolecular elimination by the conjugate base, intermediate collapse, schiff base formed, radical termination, intermediate terminated, inferred reaction step, electron transfer, dehydration, radical formation, deamination, cofactor used, intermediate formation, proton transfer, bimolecular nucleophilic addition, enzyme-substrate complex formation, native state of cofactor regenerated, overall product formed, hydride transfer, proton relay, enzyme-substrate complex cleavage, redox reaction, electron relay, overall reactant used, aromatic unimolecular elimination by the conjugate base, native state of enzyme regenerated
References: Structural Studies on the Synchronization of Catalytic Centers in Glutamate Synthase (PMID:11967268); Structural comparison of Ntn-hydrolases (PMID:11206054); Glutamate synthase: a fascinating pathway from L-glutamine to L-glutamate (PMID:15052410); The Active Conformation of Glutamate Synthase and its Binding to Ferredoxin (PMID:12818206); The unexpected structural role of glutamate synthase [4Fe–4S]+1,+2 clusters as demonstrated by site-directed mutagenesis of conserved C residues at the N-terminus of the enzyme β subunit (PMID:15797248); Structure–function studies of glutamate synthases: A class of self-regulated iron-sulfur flavoenzymes essential for nitrogen assimilation (PMID:18421771); Structure–function studies on the iron–sulfur flavoenzyme glutamate synthase: an unexpectedly complex self-regulated enzyme (PMID:15581577)
